Candidate Homo sapiens genes, from OCR of the figure and alias matching: HJV, BMP6, TFR2, HFE

Caption: The iron-regulated pathway and the inflammatory pathway are the two well-studied regulators of hepcidin. The erythroid regulator pathway (not shown here) also exerts a strong effect on hepcidin expression but its molecular components are not yet known. In the iron-regulated pathway, extracellular iron in the form of holotransferrin binds to its two receptors (TfR1 and TfR2) which communicate with each other via iron-specific adaptor HFE and sensitize the BMP receptor to its ligands such as BMP6. Membrane-linked coreceptor hemojuvelin also potentiates the BMP receptor activation, which then controls hepcidin transcription via the SMADs. BMP signaling is also modulated by MT-2 protease, which cleaves hemojuvelin, and by neogenin, which may augment or stabilize membrane hemojuvelin. In hepatocytes, intracellular iron is also sensed, possibly through a mechanism that enhances the expression of BMP6 mRNA and protein, eventually leading to activation of the BMP receptor. Alternative ligands with BMP6-like activity must exist because mice that lack BMP6 still increase hepcidin mRNA in response to iron stores. Hepcidin transcription is prominently increased by inflammation, predominantly through the activity of IL-6, its receptor and its canonical JAK-STAT3 pathway.
Paper: HEPCIDIN AND IRON HOMEOSTASIS. Tomas Ganz, et al. Biochim Biophys Acta. ;1823(9):1434-1443. PMC4048856, Figure 2
Pathway figure: HEPCIDIN AND IRON HOMEOSTASIS
